# hsa-miR-3679-3p

Organism: Homo sapiens
Source: miRTarBase
Content: experimentally tested microRNA to target interactions; genes are those of the organism named

Weak evidence from CLASH, PMID 23622248 (3):
ANKRD40, CD2BP2, MCL1

Weak evidence from HITS-CLIP, PMID 19536157 (16):
RSL24D1 INKA2 ZSWIM9 GEM CDCA4 GPR26 DPY19L4 SEC14L6 MYLK3 KLHL5 ZFP64 FAM13A OR1L8 UNC13A UBAP2L MAP3K2

Weak evidence from HITS-CLIP, PMID 23313552 (3):
- SLC30A6 (solute carrier family 30 member 6)
- WAC (WW domain containing adaptor with coiled-coil)
- MITF (melanocyte inducing transcription factor)

Weak evidence from HITS-CLIP, PMID 23824327 (74):
- RAB1A (RAB1A, member RAS oncogene family)
- PHLPP1 (PH domain and leucine rich repeat protein phosphatase 1)
- GLIS3 (GLIS family zinc finger 3)
- SLC38A1 (solute carrier family 38 member 1)
- GSTO2 (glutathione S-transferase omega 2)
- PAQR8 (progestin and adipoQ receptor family member 8)
- TNFAIP3 (TNF alpha induced protein 3)
- YIPF6 (Yip1 domain family member 6)
- KCTD11 (potassium channel tetramerization domain containing 11)
- DCAF5 (DDB1 and CUL4 associated factor 5)
- PKIA (cAMP-dependent protein kinase inhibitor alpha)
- LPCAT3 (lysophosphatidylcholine acyltransferase 3)
- HYPK (huntingtin interacting protein K)
- BBS5 (Bardet-Biedl syndrome 5)
- PRR15L (proline rich 15 like)
- DOK6 (docking protein 6)
- PSMB5 (proteasome 20S subunit beta 5)
- NPAS3 (neuronal PAS domain protein 3)
- GCC1 (GRIP and coiled-coil domain containing 1)
- SNX9 (sorting nexin 9)
- MACO1 (macoilin 1)
- TMEM45B (transmembrane protein 45B)
- NDUFAF6 (NADH:ubiquinone oxidoreductase complex assembly factor 6)
- KLF2 (KLF transcription factor 2)
- TGFB2 (transforming growth factor beta 2)
- ASB16 (ankyrin repeat and SOCS box containing 16)
- PIK3C2B (phosphatidylinositol-4-phosphate 3-kinase catalytic subunit type 2 beta)
- TPD52L3 (TPD52 like 3)
- EZH2 (enhancer of zeste 2 polycomb repressive complex 2 subunit)
- CYP2A7 (cytochrome P450 family 2 subfamily A member 7)
- HTR1F (5-hydroxytryptamine receptor 1F)
- VASP (vasodilator stimulated phosphoprotein)
- MRPS27 (mitochondrial ribosomal protein S27)
- SIK2 (salt inducible kinase 2)
- PTPRE (protein tyrosine phosphatase receptor type E)
- HINFP (histone H4 transcription factor)
- POU2F3 (POU class 2 homeobox 3)
- SRRM4 (serine/arginine repetitive matrix 4)
- CCP110 (centriolar coiled-coil protein 110)
- GPRC5A (G protein-coupled receptor class C group 5 member A)
- ALDH1A2 (aldehyde dehydrogenase 1 family member A2)
- SC5D (sterol-C5-desaturase)
- EFCAB14 (EF-hand calcium binding domain 14)
- TET3 (tet methylcytosine dioxygenase 3)
- ERBB3 (erb-b2 receptor tyrosine kinase 3)
- MDFI (MyoD family inhibitor)
- ACTN2 (actinin alpha 2)
- TMEM109 (transmembrane protein 109)
- TNS1 (tensin 1)
- SIX3 (SIX homeobox 3)
- MLF2 (myeloid leukemia factor 2)
- CD200 (CD200 molecule)
- IP6K2 (inositol hexakisphosphate kinase 2)
- SMIM18 (small integral membrane protein 18)
- IPO11 (importin 11)
- RBM23 (RNA binding motif protein 23)
- AMMECR1L (AMMECR1 like)
- C15orf61 (chromosome 15 open reading frame 61)
- PAN2 (poly(A) specific ribonuclease subunit PAN2)
- AK2 (adenylate kinase 2)
- CACNG8 (calcium voltage-gated channel auxiliary subunit gamma 8)
- GABRA1 (gamma-aminobutyric acid type A receptor subunit alpha1)
- TBX2 (T-box transcription factor 2)
- C2orf15 (chromosome 2 open reading frame 15)
- ERGIC1 (endoplasmic reticulum-golgi intermediate compartment 1)
- VDR (vitamin D receptor)
- GOSR1 (golgi SNAP receptor complex member 1)
- ABCA12 (ATP binding cassette subfamily A member 12)
- BLMH (bleomycin hydrolase)
- TENM3 (teneurin transmembrane protein 3)
- SUCLG2 (succinate-CoA ligase GDP-forming subunit beta)
- FBXL18 (F-box and leucine rich repeat protein 18)
- STT3A (STT3 oligosaccharyltransferase complex catalytic subunit A)
- YY1 (YY1 transcription factor)

Weak evidence from HITS-CLIP, PMID 24906430 (1):
- IL1RAPL1 (interleukin 1 receptor accessory protein like 1)

Weak evidence from HITS-CLIP, PMID 28735896 (1):
TRAF3

Weak evidence from PAR-CLIP, PMID 20371350 (6):
AAK1, DKK3, HUWE1, NARS1, SRSF2, TLCD2

Weak evidence from PAR-CLIP, PMID 21572407 (4):
- ZNF704 (zinc finger protein 704)
- TMOD2 (tropomodulin 2)
- FAM8A1 (family with sequence similarity 8 member A1)
- ALG1 (ALG1 chitobiosyldiphosphodolichol beta-mannosyltransferase)

Weak evidence from PAR-CLIP, PMID 22012620 (13):
- ACBD7 (acyl-CoA binding domain containing 7)
- HDHD2 (haloacid dehalogenase like hydrolase domain containing 2)
- KDM3B (lysine demethylase 3B)
- OLAH (oleoyl-ACP hydrolase)
- PHB2 (prohibitin 2)
- SLAIN2 (SLAIN family member 2)
- SRSF10 (serine and arginine rich splicing factor 10)
- ST6GALNAC3 (ST6 N-acetylgalactosaminide alpha-2,6-sialyltransferase 3)
- TLNRD1 (talin rod domain containing 1)
- TM4SF5 (transmembrane 4 L six family member 5)
- UBA6 (ubiquitin like modifier activating enzyme 6)
- WAPL (WAPL cohesin release factor)
- XIAP (X-linked inhibitor of apoptosis)

Weak evidence from PAR-CLIP, PMID 22100165 (1):
ECE1

Weak evidence from PAR-CLIP, PMID 22291592 (2):
ENPP1, LGR5

Weak evidence from PAR-CLIP, PMID 23446348 (6):
BRIX1, NSFL1C, SAR1A, SEMA4D, UBE2K, ZNF394

Weak evidence from PAR-CLIP, PMID 23592263 (9):
AMER1, BCL2L2-PABPN1, HDGF, MKNK2, PABPN1, R3HDM4, SLC39A9, TAOK1, TBC1D5

Weak evidence from PAR-CLIP, PMID 24398324 (1):
ZNF385A

Weak evidence from PAR-CLIP, PMID 26701625 (4):
BAK1 PYCR1 FBXL19 CREBRF

Weak evidence from PAR-CLIP, PMID 27292025 (4):
ARHGEF26, CADPS2, PAK4, POLR1A
